Helicobacter pylori O-antigen (cpd46173) in ModelSEED biochemistry

formula C187H310N4O106P2, charge -2, mass 4372.417; SMILES CC(=O)N[C@H]1[C@@H](O[C@H]2[C@H](O[C@H]3[C@H](O[C@@H]4O[C@@H](C)[C@@H](O)[C@@H](O)[C@@H]4O)[C@@H](NC(C)=O)[C@@H](O[C@@H]4[C@@H](O[C@@H]5[C@H](O)[C@@H](O[C@@H]6[C@H](O)[C@@H](O[C@@H]7[C@@H](O)[C@@H](O[C@@H]8[C@@H](O)[C@@H](OC[C@H]9O[C@H](OC[C@H]%10O[C@H](O[C@H](CO)[C@H]%11O[C@H](O[C@H]%12[C@H](O)[C@@H](O[C@H]%13[C@H](O)[C@@H](CO)O[C@H](OP(=O)([O-])OP(=O)([O-])OC/C=C(/C)CC/C=C(/C)CC/C=C(/C)CC/C=C(/C)CC/C=C(/C)CC/C=C(/C)CC/C=C(/C)CC/C=C(/C)CC/C=C(\C)CC/C=C(\C)CCC=C(C)C)[C@@H]%13NC(C)=O)O[C@@H](C)[C@H]%12O)[C@@H](O)[C@@H](O)[C@@H]%11O)[C@H](O)[C@@H](O)[C@@H]%10O)[C@H](O)[C@@H](O)[C@@H]9O)O[C@H](CO)[C@H]8O)O[C@H](CO)[C@H]7O)O[C@H]([C@H](O)CO)[C@H]6O)O[C@H]([C@H](O)CO)[C@H]5O)O[C@H]([C@H](O)CO)[C@@H](O)[C@@H]4O)O[C@@H]3CO)O[C@H](CO)[C@H](O)[C@@H]2O)O[C@H](CO)[C@@H](O[C@@H]2O[C@H](CO)[C@H](O)[C@H](O[C@@H]3O[C@H](CO)[C@@H](O[C@@H]4O[C@H](CO)[C@H](O)[C@H](O)[C@H]4O[C@@H]4O[C@@H](C)[C@@H](O)[C@@H](O)[C@@H]4O)[C@H](O[C@@H]4O[C@@H](C)[C@@H](O)[C@@H](O)[C@@H]4O)[C@H]3NC(C)=O)[C@H]2O)[C@@H]1O[C@@H]1O[C@@H](C)[C@@H](O)[C@@H](O)[C@@H]1O; InChIKey GADFYTMNQOLWLW-XJBFKPQSSA-L

Synonyms: alpha-L-Fuc-(1->2)-beta-D-Gal-(1->4)-[alpha-L-Fuc-(1->3)]-beta-D-GlcNAc-(1->3)-{beta-D-Gal-(1->4)-[alpha-L-Fuc-(1->3)]-alpha-D-GlcNAc-(1->2)}2-[alpha-D,D-Hep-(1->3)]3-alpha-D-Glu-(1->3)-[alpha-D-Glu-(1->6)]3-alpha-D,D-Hep-(1->3)-beta-L-Fuc-(1->3)-alpha-D-GlcNAc-diphospho-ditrans,octacis-undecaprenol

MetaCyc CPD2DNV-41

Formed in:
- GDP-beta-L-fucose + beta-D-Gal-(1->4)-[alpha-L-Fuc-(1->3)]-beta-D-GlcNAc-(1->3)-{beta-D-Gal-(1->4)-[alpha-L-Fuc-(1->3)]-alpha-D-GlcNAc-(1->2)}2-[alpha-D,D-Hep-(1->3)]3-alpha-D-Glu-(1->3)-[alpha-D-Glu-(1->6)]3-alpha-D,D-Hep-(1->3)-beta-L-Fuc-(1->3)-alpha-D-GlcNAc-diphospho-ditrans,octacis-undecaprenol <=> GDP + H+ + Helicobacter pylori O-antigen (rxn58388)
- H2O [inside] + ATP [inside] + Helicobacter pylori O-antigen [inside] => ADP [inside] + Phosphate [inside] + H+ [inside] + Helicobacter pylori O-antigen [outside] (rxn59339)
Consumed in:
- Helicobacter pylori O-antigen + H. pylori core oligosaccharide-lipid A <=> H+ + Bactoprenyl diphosphate + H. pylori lipopolysaccharide (rxn59685)